Reaction: Pectins (MNXM163549) [side 1] = Pectins (MNXM163549) [side 2]
Mass and charge balanced. Transport between compartments.

The same reaction in each source database:
- BiGG: Pectins [model boundary] = Pectins [extracellular]

Names: Exchange reaction for pectins

Source identifiers: BiGG EX_pect_e
MetaNetX MNXR143050
